MNXR204476: reaction in the MetaNetX namespace

Reaction: PMF (MNXM01) [side 1] + (S)-carnitine (MNXM1105736) [side 2] = PMF (MNXM01) [side 2] + (S)-carnitine (MNXM1105736) [side 1]
Mass and charge balanced. Transport between compartments.

The same reaction in each source database:
- VMH CRNtHa: h [extracellular] + L-Carnitine [cytosol] => h [cytosol] + L-Carnitine [extracellular]
